PLC-gamma-2-Syk-LAT-FcR-gamma complex

Organism: Homo sapiens

Subunits:
High affinity immunoglobulin gamma Fc receptor I (FCGR1A, UniProt P12314). High affinity receptor for the Fc region of immunoglobulins gamma. Functions in both innate and adaptive immune responses.
Linker for activation of T-cells family member 1 (LAT, UniProt O43561). Required for TCR (T-cell antigen receptor)- and pre-TCR- mediated signaling, both in mature T-cells and during their development. Involved in FCGR3 (low affinity immunoglobulin gamma Fc region receptor III)-mediated signaling in natural killer cells and FCER1 (high affinity immunoglobulin epsilon receptor)-mediated signaling in mast cells. Couples activation of these receptors and their associated kinases with distal intracellular events such as mobilization of intracellular calcium stores, PKC activation, MAPK activation or cytoskeletal reorganization through the recruitment of PLCG1, GRB2, GRAP2, and other signaling molecules
1-phosphatidylinositol 4,5-bisphosphate phosphodiesterase gamma-2 (PLCG2, UniProt P16885), EC 3.1.4.11. The production of the second messenger molecules diacylglycerol (DAG) and inositol 1,4,5-trisphosphate (IP3) is mediated by activated phosphatidylinositol-specific phospholipase C enzymes. It is a crucial enzyme in transmembrane signaling.
Tyrosine-protein kinase SYK (SYK, UniProt P43405), EC 2.7.10.2. Positive effector of BCR-stimulated responses. Couples the B-cell antigen receptor (BCR) to the mobilization of calcium ion either through a phosphoinositide 3-kinase-dependent pathway, when not phosphorylated on tyrosines of the linker region, or through a phospholipase C-gamma-dependent pathway, when phosphorylated on Tyr-348 and Tyr-352. Thus the differential phosphorylation of Syk can determine the pathway by which BCR is coupled to the regulation of intracellular calcium ion. Phosphorylates USP25 and regulates its intracellular levels